Regulon: HexR regulon
Organism: Rhodoferax ferrireducens DSM 15236
Source: RegPrecise 3
Regulator type: Transcription factor
Regulation mode: repressor (activator)
Size: 7 genes in 4 operons
Method: comparative genomics reconstruction; positions are relative to the first gene's start codon
Biological process: Central carbohydrate metabolism
Effector: 2-keto-3-deoxy-6-phosphogluconate
Regulator family: RpiR
Regulator locus tag: Rfer_1124
Regulog: HexR - Comamonadaceae

Regulated operons:
Operon zwf-hexR
  Site: ATGAAACTAAGTTACAT at -123 (score 5.7)
  zwf (Rfer_1125): Glucose-6-phosphate 1-dehydrogenase (EC 1.1.1.49)
  hexR (Rfer_1124): Central carbohydrate metabolism transcription regulator HexR, RpiR family
Operon edd-eda
  Site: ATGTAATTAAGTTACCA at -32 (score 4.9)
  edd (Rfer_2060): Phosphogluconate dehydratase (EC 4.2.1.12)
  eda (Rfer_2061): 2-dehydro-3-deoxyphosphogluconate aldolase (EC 4.1.2.14)
Operon pykA
  Site: TGGAAACTTGATTACAA at -29 (score 5.3)
  pykA (Rfer_0205): Pyruvate kinase (EC 2.7.1.40)
Operon tal-pgi
  Site: ATGTAACTTAGTTTCAT at -108 (score 4.9)
  tal (Rfer_1126): Transaldolase (EC 2.2.1.2)
  pgi (Rfer_1127): Glucose-6-phosphate isomerase (EC 5.3.1.9)
